Pathway figure: Possible mechanisms for ganglioside-induced autophagic cell death in astrocytes
Paper: Gangliosides induce autophagic cell death in astrocytes. Jaegyu Hwang, et al. Br J Pharmacol. 2010 Feb;159(3):586-603. PMC2828023, F9
Possible Homo sapiens genes, matched automatically to the figure's text: DECR1, EPHB2, MAPK1, MAPK3, PIK3CA, PIK3CB, PIK3CD, PIK3CG, PIK3R3, PIK3R4, PIK3R5, PIK3R6, PIK3R1, PIK3R2, AKT1, AKT2, AKT3, BECN1, RPS6KB1

Caption: Possible mechanisms for ganglioside-induced autophagic cell death in astrocytes. Gangliosides, via lipid rafts, initiate autophagic cell death signalling cascades in astrocytes. The ERK pathway and class III PI3K/beclin-1 complex may promote autophagic cell death in astrocytes. In contrast, Akt/mTOR pathway inhibits autophagic cell death. ROS appear to be important mediators of ganglioside-induced astrocyte cell death. The data obtained with various pharmacological inhibitors and siRNAs support the signalling pathways shown here. 3-MA, 3-methyladenine; DPI, diphenyleneiodonium; LC3, microtubule-associated protein 1 light chain 3; MβCD, methyl β-cyclodextrin; mTOR, mammalian target of rapamycin; PI3K, phosphatidylinositol 3-kinase; ROS, reactive oxygen species.
